EC 1.1.1.189: prostaglandin-E2 9-reductase

Reaction catalysed:
- prostaglandin F2alpha + NADP(+) = prostaglandin E2 + NADPH + H(+)
Other names: 9-keto-prostaglandin E2 reductase; 9-ketoprostaglandin reductase; PGE2 9-ketoreductase; PGE2 9-oxoreductase; prostaglandin-E2 9-oxoreductase
Comments:
- Reduces prostaglandin E2 to prostaglandin F2alpha.
- A number of other 9-oxo- and 15-oxo-prostaglandin derivatives can also be reduced to the corresponding hydroxy compounds.
- May be identical with EC 1.1.1.197.
Class: Oxidoreductases (EC 1.-.-.-) > Acting on the CH-OH group of donors (EC 1.1.-.-) > With NAD(+) or NADP(+) as acceptor (EC 1.1.1.-)
Rhea reactions: prostaglandin F2alpha + NADP(+) = prostaglandin E2 + NADPH + H(+) (RHEA:24508)

Swiss-Prot proteins (9 in 8 organisms):
- Bos taurus (Bovine): CBR1 (Q3SZD7)
- Homo sapiens (Human): CBR1 (P16152)
- Macaca fascicularis (Crab-eating macaque) (Cynomolgus monkey): CBR1 (Q8MI29)
- Mus musculus (Mouse): Cbr1 (P48758)
- Oryctolagus cuniculus (Rabbit): CBR1 (P47844), AKR1C5 (P80508)
- Pongo abelii (Sumatran orangutan) (Pongo pygmaeus abelii): CBR1 (Q5RCU5)
- Rattus norvegicus (Rat): Cbr1 (P47727)
- Sus scrofa (Pig): CBR1 (Q28960)
